Diminished protective oxidative stress response leads to Coagulation
Key event relationship 2359, AOP-Wiki
Upstream event: Diminished protective oxidative stress response
Downstream event: Coagulation

Taxa (evidence): human (moderate)
Life stages: All life stages (moderate)
Sex: Unspecific (moderate)

Part of:
- Binding to ACE2 leading to thrombosis and disseminated intravascular coagulation (AOP 379)

Description:
ROS are oxygen-derived molecules that oxidize molecules or are converted into oxygen radicals (André-Lévigne D, et al., 2017). ROS have dual-effects which are cell damaging or beneficial roles (André-Lévigne D, et al., 2017, Beckman KB and Ames BN, 1998, Bedard K and KH Krause, 2007). ROS generated by NOX2, a NADPH oxidase, in macrophage play an important role in killing of phagocytosed microorganisms (Bedard K and KH Krause, 2007). The ROS accumulation cause mitochondrial dysfunction which leads to coagulopathy associated with inflammatory signaling pathways (Saleh J et al., 2020). Polymorphonuclear leucocytes, commonly referred to as neutrophils, generate large amounts of ROS via the NADPH oxidase complex (Barrett CD et al., 2018).

Evidence collection:
The references were searched with terms "ROS" and "coagulation" in NCBI database. The references that have relevant insights in diminished protective response to ROS and coagulation were selected and cited.
Microsoft co-pilot was used to write the relationship between NRF2 inactivation and blood coagulation (as of January 19th, 2024).

Biological plausibility:
The ROS released from the polymorphonuclear leucocytes following trauma and haemorrhagic shock led to lung injury and coagulopathy (Barrett CD et al., 2018). Serpin family A member 1 (SERPINA1/alpha-1-antitrypsin), a serine protease inhibitor, inhibits coagulation factor 2a (thrombin) (Cohen AB., 1973). SERPINA1 is a member of low-density lipoprotein (LDL) and involved in ROS network (Lubrano V, and Balzan S. 2020). ROS are required for release of granzyme B (GzmB), a cytotoxic lymphocyte protease, into the cytosol (Mangan MS et al., 2016). SERPINA1 is converted into a ROS-sensitive granzyme B (GzmB) inhibitor by replacing the P4-P3’ reactive center loop residues (Mangan MS et al., 2016). Thrombin activates NADPH oxidase and produces ROS, which leads to fibroblast proliferation (Zhou SY et al., 2010). Endothelial exposure of thrombin induces NOX-dependent superoxide superoxide anion and hydrogen peroxide (Pai WY et al., 2017, Holland JA et al., 1998).

Empirical evidence:
The presence of ROS assists in the transformation of a circulating, non-oxidized, circular-shaped beta2-glycoprotein 1 into an oxidized J-shape, which binds to antiphospholipid antibodies such as anticardiolipin, lupus anticoagulant, and anti-beta2-GP1 antibodies (Janardhan et al., 2020). Domain V of beta2gP1 binds with the phospholipid layer of platelets or endothelial cells via Annexin (Janardhan et al., 2020).
Nrf2, a basic leucine zipper transcription factor, plays a crucial role in cellular defense against oxidative stress by inducing the expression of cytoprotective and detoxifying genes. Activation of Nrf2 has protective roles against cancer onset and progression, while persistent activation can lead to malignant progression, chemo/radio resistance, and poor prognosis Pouremamali, F., et al. (2022).
Nrf2’s involvement in inflammatory responses and erythrocyte homeostasis suggests a potential impact on blood coagulation. Additionally, the interaction between Nrf2 and NF-κB, and the increase in inflammatory factors due to Nrf2 deficiency, highlight the complex role of Nrf2 in cellular processes (Motohashi et al., 2021).
Keap1, a major regulator of Nrf2, ubiquitinates Nrf2 under basal conditions, targeting it for proteasomal degradation in the cytoplasm. This regulation is crucial for maintaining cellular homeostasis and responding to oxidative stress (Khodakarami et al., 2022).

Uncertainties and inconsistencies:
Considering the effect of Nrf2 inactivation on blood coagulation, it is hypothesized that inactivation could lead to increased inflammatory responses, potentially promoting blood coagulation. However, this relationship requires further research for confirmation.

Known modulating factors:
Modulating Factor (MF) | MF Specification | Effect(s) on the KER | Reference(s)
| | |

Feedback loops:
Fibrin may induce oxidative stress.

Taxonomic applicability:
This KER is applied for human.

References:
André-Lévigne D, Modarressi A, Pepper MS, Cuenod BP. (2017) Reactive Oxygen Species and NOX Enzymes Are Emerging as Key Players in Cutaneous Wound Repair. Int J Mol Sci. 18(10):2149.
Barrett CD et al., (2018) Blood clotting and traumatic injury with shock mediates complement-dependent neutrophil priming for extracellular ROS, ROS-dependent organ injury and coagulopathy. Clin Exp Immunol. 194(1):103-117.
Beckman KB, BN Ames. (1998) The free radical theory of aging matures. Physiol Rev. 78(2):547-81.
Bedard K, KH Krause. (2007) The NOX family of ROS-generating NADPH oxidases: physiology and pathophysiology. Physiol Rev. 87(1):245-313.
Cohen AB. (1973) Mechanism of action of alpha-1-antitrypsin. J Biol Chem. 248(20):7055-9.
Holland JA, Meyer JW, Donnell RW, Johnson DK, Ziegler LM. (1998) Thrombin Stimulated Reactive Oxygen Species Production in Cultured Human Endothelial Cells. Endothelium. 6(2):113-121.
Janardhan, V., V. Janardhan and V. Kalousek. (2020) COVID-19 as a Blood Clotting Disorder Masquerading as a Respiratory Illness: A Cerebrovascular Perspective and Therapeutic Implications for Stroke Thrombectomy. Journal of Neuroimaging 30(5): 555-561.
Khodakarami A. (2022) The molecular biology and therapeutic potential of Nrf2 in leukemia. Cancer Cell International. 22:241.
Lubrano V, S Balzan. (2020) Role of oxidative stress-related biomarkers in heart failure: galectin 3, α1-antitrypsin and LOX-1: new therapeutic perspective? Mol Cell Biochem. 464(1-2):143-152.
Mangan MS, Bird HS, Kaiserman D, Matthews AY, Hitchen C, et al. (2016) A Novel Serpin Regulatory Mechanism: SerpinB9 is reversibly inhibited by vicinal disulfide bond formation in the reactive center loop. J Biol Chem. 291(7):3626-38.
Motohashi H. (2021) NRF2によるストレス応答と硫黄代謝制御. Journal of Japanese Biochemical Society 93(5): 674-683 .
Pai WY, Lo WY, Hsu T, Peng CT, Wang Hj. (2017) Angiotensin-(1-7) Inhibits Thrombin-Induced Endothelial Phenotypic Changes and Reactive Oxygen Species Production via NADPH Oxidase 5 Downregulation. Front Physiol. 8:994.
Pouremamali F, et al. (2022) An update of Nrf2 activators and inhibitors in cancer prevention/promotion. Cell Communication and Signaling, 20, Article number: 100.
Saleh J, Peyssonaux, Singh KK, Edeas M. (2020) Mitochondria and microbiota dysfunction in COVID-19 pathogenesis. Mitochondrion. 54:1-7.
Zhou SY, Xiao W, Pan XJ, Zhu MX, Yang ZH, et al. (2010) Thrombin promotes human lung fibroblasts to proliferate via NADPH oxidase/reactive oxygen species/extracellular regulated kinase signaling pathway. Chin Med J (Engl). 123(17):2432-9.